Pathway: dimethylallyl diphosphate biosynthesis
Organism: Klebsiella pneumoniae subsp. pneumoniae (strain ATCC 700721 / MGH 78578)

Class: Isoprenoid biosynthesis

Sub-pathway: dimethylallyl diphosphate from (2E)-4-hydroxy-3-methylbutenyl diphosphate
Step 1 of 1: 4-hydroxy-3-methylbut-2-enyl diphosphate reductase, gene ispH (KPN78578_00230), UniProt A6T4G3, EC 1.17.7.4
  isopentenyl diphosphate + 2 oxidized [2Fe-2S]-[ferredoxin] + H2O = (2E)-4-hydroxy-3-methylbut-2-enyl diphosphate + 2 reduced [2Fe-2S]-[ferredoxin] + 2 H(+) [RHEA:24488]
  dimethylallyl diphosphate + 2 oxidized [2Fe-2S]-[ferredoxin] + H2O = (2E)-4-hydroxy-3-methylbut-2-enyl diphosphate + 2 reduced [2Fe-2S]-[ferredoxin] + 2 H(+) [RHEA:24825]
  Cofactors: [4Fe-4S] cluster
  Evidence for the pathway: by sequence model

Sub-pathway: dimethylallyl diphosphate from isopentenyl diphosphate
Step 1 of 1: Isopentenyl-diphosphate Delta-isomerase, gene idi (KPN78578_32530), UniProt A6TDP3, EC 5.3.3.2
  isopentenyl diphosphate = dimethylallyl diphosphate [RHEA:23284]
  Cofactors: Mg(2+), Mn(2+)
  Location: Cytoplasm
  Evidence for the pathway: by sequence model
